UDP-glucuronosyltransferase 1-7 (UGT1A7, UniProt Q9HAW7)

Organism: Homo sapiens
EC: 2.4.1.17

Reactions catalysed:
Mycophenolic acid + Uridine diphosphate glucuronic acid => Mycophenolic acid glucuronide + Uridine 5'-diphosphate

Function:
UDPGT is of major importance in the conjugation and subsequent elimination of potentially toxic xenobiotics and endogenous compounds.